Organism: Listeria welshimeri serovar 6b (strain ATCC 35897 / DSM 20650 / CCUG 15529 / CIP 8149 / NCTC 11857 / SLCC 5334 / V8)

Sub-pathway: AMP from ADP
Step 1 of 1: Adenylate kinase, gene adk (lwe2561), UniProt A0ALU7, EC 2.7.4.3
  AMP + ATP = 2 ADP [RHEA:12973]
  Location: Cytoplasm
  Evidence for the pathway: by sequence model

Sub-pathway: AMP from adenine
Step 1 of 1: Adenine phosphoribosyltransferase, gene apt (lwe1537), UniProt A0AIX3, EC 2.4.2.7
  AMP + diphosphate = 5-phospho-alpha-D-ribose 1-diphosphate + adenine [RHEA:16609]
  Location: Cytoplasm
  Function: Catalyzes a salvage reaction resulting in the formation of AMP, that is energically less costly than de novo synthesis.
  Evidence for the pathway: by sequence model

Pathway: AMP biosynthesis via salvage pathway (purine metabolism) in Listeria welshimeri serovar 6b (strain ATCC 35897 / DSM 20650 / CCUG 15529 / CIP 8149 / NCTC 11857 / SLCC 5334 / V8).
